A KEGG ortholog group

## Functional classification
* KEGG Orthology (KO) > Brite Hierarchies > Protein families: signaling and cellular processes > Lectins
* Lectins > I-type lectins (Siglecs)

The ortholog described above: sialic acid binding Ig-like lectin 13
KEGG ortholog K24328
Symbol: SIGLEC13

## References
* Angata T et al. Large-scale sequencing of the CD33-related Siglec gene cluster in five mammalian species reveals rapid evolution by multiple mechanisms. Proc Natl Acad Sci U S A 101:13251-6 (2004) doi:10.1073/pnas.0404833101
